In utero exposure to electronic-cigarette aerosols decreases lung fibrillar collagen content, increases Newtonian resistance and induces sex-specific molecular signatures in neonatal mice
In utero exposure to electronic-cigarette aerosols decreases lung fibrillar collagen content, increases Newtonian resistance and induces sex-specific molecular signatures in neonatal mice. Kerin M. Cahill, et al. Toxicol Res. 2022 Apr;38(2):205-224. PMC8960495, F9

Pathway analysis revealed that networks of genes dysregulated by the in utero e-cig exposure were associated with the role of NFAT in regulation of immune responses in PND5 female offspring. At PND5, female offspring exposed in utero to e-cig aerosol exhibited dysregulation of genes associated with Wnt signaling, regulation of epithelial-mesenchymal transition (EMT) pathway, PCP pathway, the role of NFAT in regulation of the immune response, and TGF-B signaling, when compared to the respective in utero air control group. Genes in red show up-regulation, while genes in green show down-regulation

Text mining of the figure suggests these Homo sapiens genes: CP, LAP, RHOU, AURKA, SETD4, KRAS
